Data on one enzyme class from the literature (BRENDA) (part 5 of 9)
Reaction: Transfers a segment of a (1->4)-alpha-D-glucan chain to a primary hydroxy group in a similar glucan chain

Function (continued):
- physiological function (the enzyme GlgB is essential for the biosynthesis of branched glucan and modulates pathogenesis and survival, it is the key enzyme involved in the biosynthesis of alpha-glucan, which plays a significant role in the virulence and pathogenesis of Mycobacterium tuberculosis); Mycobacterium tuberculosis [Dkhar 2015]
- physiological function (the enzyme is a regulator of iron homeostasis. The enzyme interacts physically with the holoform of iron regulatory protein 1A (IRP1A) and Cisd2, an ortholog of vertebrate mitoNEET. This synergistic interaction ensures that holo-IRP1A remains functional); Drosophila melanogaster [Huynh 2019]
- physiological function (the synthesis of maltodextrins by alpha-glucan phosphorylase Pho1 is markedly accelerated by branching enzyme isozymes, with the greatest effect being exhibited by the presence of branching isozyme BEI rather than by isozyme BEIIa or isozyme BEIIb. The enhancement of the activity of Pho1 by branching enzymes is not merely due to the supply of a non-reducing ends. At the same time, Pho1 greatly enhances the branching enzyme activity, possibly by generating a branched carbohydrate substrate which is used by branching enzyme with a higher affinity. The interaction between Pho1 and branching enzyme is not merely due to chain-elongating and chain-branching reactions, but occurs in a physically and catalytically synergistic manner by each activating the mutual capacity of the other, presumably forming a physical association of Pho1, isoform BEI and branched maltodextrins); Oryza sativa [Nakamura 2012]

Expression:
- gene expression oscillates with a period of approximately 24 h; Sorghum sp. [Mutisya 2009]
- down-regulated (in mutants with suppression of expression SBE IIa); Hordeum vulgare [Regina 2010]
- down-regulated (in mutants with suppression of expression SBE IIb or with concominant reduction in SBE IIb); Hordeum vulgare [Regina 2010]
- down-regulated (lower expression in amylose-extender mutant of rice); Oryza sativa, Parachlorella kessleri [Sawada 2009]
- up-regulated (induction of gene expression with abscisic acid or sucrose as source); Sorghum sp. [Mutisya 2009]

Localisation:
- more than 95% of the recombinant enzyme is present within the cells as insoluble but catalytically active aggregate. Heat treatment of the aggregate suspension at 70°C results in about 30% solubilization of the enzyme activity; Aquifex aeolicus [Takata 2003]
- amyloplast; Zea mays [Liu 2012]
- amyloplast (developing); Zea mays [Makhmoudova 2014]
- cytoplasm; Rhodothermus marinus, Parageobacillus thermoglucosidasius [Xin 2019]
- extracellular; Rhodothermus marinus [Yoon 2008]
- plastid (isoform SBE A is found predominantly in the soluble phase of the tuber extracts, indicating a stromal location within the plastid); Solanum tuberosum [Jobling 1999]
- soluble; Deinococcus geothermalis, Deinococcus radiodurans [Palomo 2009]
- soluble (SBE2 is present in the soluble fraction, SBE1 is associated with the starch granule fraction); Phaseolus vulgaris [Hamada 2001]
- soluble (in the soluble fraction, the amount of SBE IIa protein is two to three fold higher than SBIIb); Triticum aestivum [Regina 2005]
- soluble (the purified full-length enzyme is poorly soluble and forms aggregates, which are inactive, at concentrations above 1 mg/ml. In contrast, the truncated form can be concentrated to 6 mg/ml without a visible sign of aggregation or loss of activity on concentration); Escherichia coli [Hilden 2000]
- starch grain (SBE2 is present in the soluble fraction, SBE1 is associated with the starch granule fraction); Phaseolus vulgaris [Hamada 2001]
- starch grain (soluble isoforms of starch synthase and starch-branching enzyme also occur within starch granules in developing pea embryos); Pisum sativum [Denyer 1993]
- starch grain (two to three fold more SBE IIb protein amount than SBE IIa); Triticum aestivum [Regina 2005]

Source tissue:
- organ specificity of isoforms; Oryza sativa [Yamanouchi 1992]
- the two genes encoding starch-branching enzymes IIa and IIb are differentially expressed; Hordeum vulgare [Sun 1998]
- A-549 cell; Homo sapiens [Zhao 2004]
- caryopsis (of transgenic rice, expression of Escherichia coli branching enzyme in caryopses of transgenic Oryza sativa); Escherichia coli [Kim 2005]
- cell culture; Geobacillus stearothermophilus [Choi 2009b]
- commercial preparation (enzyme produced by pure culture manufacture of a genetically modified strain of Bacillus subtilis containing a synthetic gene coding for glycogen BE from Rhodothermus obamensis); Rhodothermus marinus [Jensen 2013]
- embryo; Sorghum bicolor, Pisum sativum [Mutisya 2003, Denyer 1993]
- embryo (expression of starch-branching enzymes IIb); Zea mays [Gao 1997]
- endosperm; Ricinus communis, Oryza sativa, Zea mays, Triticum aestivum, Sorghum bicolor, Hordeum vulgare, Sorghum sp. [Goldner 1989, Nakamura 1992, Baba 1982, Smyth 1988, Libessart 1998, Kuriki 1997, Regina 2004, Mutisya 2003, Yao 2004, Baga 1999, Vu 2008, Akasaka 2009, Regina 2010, Mutisya 2009, Makhmoudova 2014, Nakamura 2014]
- endosperm (SBE IIb is the major isoform in endosperm); Oryza sativa [Yamanouchi 1992]
- endosperm (developing hexaploid. Enzyme form WBE-II is expressed at a constant level through mid and late endosperm development. Enzyme forms WBE-IAD and WBE-IB are preferentially expressed in late endosperm development); Triticum aestivum [Morell 1997]
- endosperm (expression of starch-branching enzymes IIb); Zea mays [Gao 1997]
- endosperm (specific expression of starch-branching enzymes IIb); Hordeum vulgare [Sun 1998]
- endosperm (starch branching enzyme IIb is expressed at low levels in the endosperm compared to other cereals and encoded at a non-syntenic locus); Triticum aestivum [Regina 2005]
- endosperm SBE enzyme activity in endosperm of accession Y59 is obviously higher than that in Y63 at early developmental stag. Accumulation rates of both amylopectin and starch are significantly correlated to the SBE activities in the two accessions. Expression of SBE I in Y59 is higher than that in Y63 from 5 days after pollination to day 23. The higher starch and amylopectin contents of Y59 than that of Y63 maybe result from that Y59 has and earlier initiating accumulation time and a greater accumulation rate; Triticum monococcum [Wang 2015]
- HT-29 cell; Homo sapiens [Zhao 2004]
- kernel (developing); Zea mays [Boyer 1978, Zhao 2015]
- kidney; Mus musculus [Zhao 2004]
- leaf; Solanum tuberosum, Arabidopsis thaliana [Khoshnoodi 1996, Dumez 2006, Brust 2014]
- leaf (IbSBEI RNA is found); Ipomoea batatas [Hamada 2006]
- leaf (SBE A is the predominant isoform in leaf); Solanum tuberosum [Jobling 1999]
- leaf (isoform RBE 4); Oryza sativa [Mizuno 2001]
- leaf (starch-branching enzymes IIa is predominantly expressed in leaf); Zea mays [Gao 1997]
- leaf Gossypium sp. [Chang 1983]
- liver; Oryctolagus cuniculus, Mus musculus [Zimmermann 1983, Zhao 2004]
- lung; Mus musculus [Zhao 2004]
- mycelium; Neurospora crassa [Matsumoto 1983]
- petiole (IbSBEI RNA is found); Ipomoea batatas [Hamada 2006]
- pod; Vigna radiata [Ko 2008]
- root (IbSBEI RNA is found); Ipomoea batatas [Hamada 2006]
- seed; Phaseolus vulgaris, Sorghum sp. [Ito 2004, Mutisya 2009]
- seed (activity and expression level of branching enzyme 1 and branching enzyme 3 are lower at 29°C/35°C than those at 22°C/28°C. The decreased activity of starch branching enzyme reduces the branching frequency of the branches of amylopectin, which results in the increased amount of long chains of amylopectin of endosperm in rice grain at high temperature); Oryza sativa [Jiang 2003]
- seed (developing seeds contain several isoforms. The major forms are KBE1 and KBE2); Phaseolus vulgaris [Nozaki 2001]
- seed (endosperm and embryo, activity exhibits a late onset with a peak of transcription at around 22 days after pollination); Sorghum bicolor [Mutisya 2003]
- seed (exclusively in endosperm); Hordeum vulgare [Mutisya 2003]
- seed (isoform RBE4); Oryza sativa [Mizuno 2001]
- seed immature; Oryza sativa [Mizuno 1992]
- seedling; Zea mays [Zhao 2015]
- skeletal muscle; Oryctolagus cuniculus [Caudwell 1980, Gibson 1971, Illingworth Brown 1966]
- spleen; Mus musculus [Zhao 2004]
- stem (IbSBEI RNA is found); Ipomoea batatas [Hamada 2006]
- tuber; Solanum tuberosum [Blennow 1991, Praznik 1992, Borovsky 1975b, Drummond 1972, Khoshnoodi 1996, Mukerjea 2010]
- tuber (isoform SBE A mRNA is expressed at very low levels in tubers. Expression of isoform SBE B increases with tuber size and is greatest in the largest tubers); Solanum tuberosum [Jobling 1999]
- tuberous root (7 isoforms); Ipomoea batatas [Nakayama 1994]

Post-translational modification:
- no glycoprotein; Oryctolagus cuniculus [Zimmermann 1983]
- glycoprotein (enzyme contains 0.03 mg of carbohydrate in 1 mg of enzyme protein); Neurospora crassa [Matsumoto 1983]
- phosphoprotein (native and recombinant maize SBEIIb are used as substrates for amyloplast protein kinases to identify phosphorylation sites on the protein, bioinformatics, site-directed mutagenesis, and mass spectrometry identify three phosphorylation sites at Ser residues: Ser649, Ser286, and Ser297. Ca2+-dependent protein kinases from amyloplasts, termed K1, responsible for Ser649 and Ser286 phosphorylation, and K2, responsible for Ser649 and Ser297 phosphorylation. The Ser286 and Ser297 phosphorylation sites are conserved in all plant branching enzymes and are located at opposite openings of the 8-stranded parallel beta-barrel of the active site, which is involved with substrate binding and catalysis. Molecular dynamics simulation analysis indicates that phospho-Ser297 forms a stable salt bridge with Arg665, part of a conserved Cys-containing domain in plant branching enzymes. Ser649 conservation appears confined to the enzyme in cereals and is not universal, and is presumably associated with functions specific to seed storage); Zea mays [Makhmoudova 2014]
- proteolytic modification (RBE4 is initially produced as a precursor protein of 841 amino acids, including a 53 residue transit peptide at the N-terminus); Oryza sativa [Mizuno 2001]
- proteolytic modification (after removal of the transit peptide sequence the sbeI cDNA encodes a 762 amino acid-long mature protein); Hordeum vulgare [Mutisya 2003]
- proteolytic modification (removal of the transit peptide yields a 746 amino acids-long mature protein); Sorghum bicolor [Mutisya 2003]

Variants:
- CT Dg, truncated at 3' end; Deinococcus geothermalis [Palomo 2009]
- CTT Dr, tuncated at 3' end; Deinococcus radiodurans [Palomo 2009]
- GGR, construction of chimeric genes, with C-domain of GBE of Deinococcus radiodurans; Deinococcus geothermalis [Palomo 2009]
- GGR, construction of chimeric genes, with N-domain and A-domain of GBE of Deinococcus geothermalis; Deinococcus radiodurans [Palomo 2009]
- GRR, construction of chimeric genes, with A-domain and C-domain of GBE of Deinococcus radiodurans; Deinococcus geothermalis [Palomo 2009]
- GRR, construction of chimeric genes, with N-domain of GBE of Deinococcus geothermalis; Deinococcus radiodurans [Palomo 2009]
- N-termial truncated enzyme of PvSBE2. Delta46-PvSBE2 has no branching enzyme activity.; Phaseolus vulgaris [Hamada 2007]
- NT Dg, tuncated at 5' end; Deinococcus geothermalis [Palomo 2009]
- RGG, construction of chimeric genes, with A-domain and C-domain of GBE of Deinococcus geothermalis; Deinococcus radiodurans [Palomo 2009]
- RGG, construction of chimeric genes, with N-domain of GBE of Deinococcus radiodurans; Deinococcus geothermalis [Palomo 2009]
- RRG, construction of chimeric genes, with C-domain of GBE of Deinococcus geothermalis; Deinococcus radiodurans [Palomo 2009]
- RRG, construction of chimeric genes, with N-domain and A-domain of GBE of Deinococcus radiodurans; Deinococcus geothermalis [Palomo 2009]
- SBE IIa-, transgenic line with suppressed SBE IIa; Hordeum vulgare [Regina 2010]
- SBE IIa-/SBE IIb-, transgenic line with suppressed SBE IIb and suppressed SBE IIa; Hordeum vulgare [Regina 2010]
- SBE IIb-, transgenic line with suppressed SBE IIb; Hordeum vulgare [Regina 2010]
- a mutant lacking the N1 domain, i.e. lacking N-terminal residues 1-108, shows about 30% decrease in specific activity; Mycobacterium tuberculosis [Pal 2010]
- ae mutant, BEIIb-deficient mutant; Oryza sativa [Sawada 2009]
- application of RNAi technology for improving amylose content in maize endosperm through the suppression of the ZmSBEIIa and ZmSBEIIb genes by hairpin SBEIIRNAi constructs. These SBEIIRNAi transgenes lead to the downregulation of ZmSBEII expression and SBE activity to various degrees and altered the morphology of starch granule; Zea mays [Zhao 2015]
- be1-1 (DYK140), T-DNA insertion mutant line for BE1. The amount of amylose and the branching level of amylopectin are not significantly different in the mutants when compared with the wild type.; Arabidopsis thaliana [Dumez 2006]
- be1-1 be2-1, T-DNA insertion double mutant in enzyme BE1 and BE2. The amount of amylose and the branching level of amylopectin are not significantly different in the mutants when compared with the wild type.; Arabidopsis thaliana [Dumez 2006]
- be1-1 be3-2, T-DNA insertion double mutant in enzyme BE1 and BE3. The amount of amylose and the branching level of amylopectin are not significantly different in the mutants when compared with the wild type.; Arabidopsis thaliana [Dumez 2006]
- be1-2 (N637880), T-DNA insertion mutant line for BE1. The amount of amylose and the branching level of amylopectin are not significantly different in the mutants when compared with the wild type.; Arabidopsis thaliana [Dumez 2006]
- be2-1 (EFH20), T-DNA insertion mutant line for BE2. The amount of amylose and the branching level of amylopectin are not significantly different in the mutants when compared with the wild type.; Arabidopsis thaliana [Dumez 2006]
- be2-1 be3-2, T-DNA insertion double mutant in enzyme BE2 and BE3. The amount of amylose and the branching level of amylopectin are not significantly different in the mutants when compared with the wild type. The be2-1 be3-2 double mutant is free of starch, coupled with an accumulation of very high levels of water-soluble glucans, that are not observable in other lines. Moreover, this double mutant displays a lower growth rate, a pale color and a general wilting of the inflorescence.; Arabidopsis thaliana [Dumez 2006]
- be2-2 (DSA16), T-DNA insertion mutant line for BE2. The amount of amylose and the branching level of amylopectin are not significantly different in the mutants when compared with the wild type.; Arabidopsis thaliana [Dumez 2006]
- be3-1 (N548089), T-DNA insertion mutant line for BE3. The amount of amylose and the branching level of amylopectin are not significantly different in the mutants when compared with the wild type.; Arabidopsis thaliana [Dumez 2006]
- be3-2 (EQJ13), T-DNA insertion mutant line for BE3. The amount of amylose and the branching level of amylopectin are not significantly different in the mutants when compared with the wild type.; Arabidopsis thaliana [Dumez 2006]
- chimeric enzymes of PvSBE2: only one chimeric recombinant protein ((I Na/2Nb)-II) has enzyme activity. It shows 6.1% of the specific activity of the wild type enzyme.; Phaseolus vulgaris [Hamada 2007]
- compared with the wild type enzyme, a truncation mutant made by removing the last 26 residues from its C-terminal end has enhanced thermostability and recovery ability without compromising enzymatic activity; Parageobacillus thermoglucosidasius [Ban 2018]
- concominant reduction in SBE IIb with suppression of SBE IIa; Hordeum vulgare [Regina 2010]
- construction of chimeric enzymes of the isoenzymes PvSBE1 and PvSBE2; Phaseolus vulgaris [Ito 2004]
- construction of domain-truncated (N1 and N) and N1-domain-swapped (with VvGBE N1 replacing the counter part of Escherichia coli GBE) mutants. The truncation mutants synthesize branched products with a greatly reduced proportion of short chains compared to the wild-type. The swapping mutant exhibit a branching pattern of the short chain region similar to that of the ewild-type enzyme; Vibrio vulnificus [Jo 2015]
- construction of enzyme point mutants by site-directed mutagenesis to change the chain-length distribution CLD by changing activity of enzyme SBE. The enzyme mutants show no or only a slight change in degree of polymerization of branched glucans; Zea mays [Li 2015]
- enzyme overexpression results in decrease cell proliferation when treated by deltamethrin; Culex pipiens pallens [Xu 2008]
- generation of N- and C-terminally truncated enzyme mutants. Activities of kinases on wild-type and enzyme mutants, overview; Zea mays [Makhmoudova 2014]
- production of highly branched amylopectin and amylose from rice starch in a multistep procedure using several different enzymes, for braching of amylose, the Bacillus subtilis 168 branching enzyme is used, analysis of the resulting structural changes, overview; Bacillus subtilis [Lee 2008a]
- recombinant TK1436 protein (amino acids [aa] 1 to 675) and a deletion derivative devoid of the C-terminal two-copy helix-hairpin-helix (HhH)2 motif (TK1436deltaH, aa 1 to 562); Thermococcus kodakarensis [Murakami 2006]
- starch from tubers of enzyme overexpressing plants posses an increased degree of amylopectin branching, with more short chains of degree of polymerisation (DP) 6-12 and particularly of DP6. Construction of transgenic lines expressing a GRANULE-BOUND STARCH SYNTHASE (GBSS) RNAi, which exhibit post-transcriptional gene silencing of GBSS and reduced amylose content in the starch. Both transgenic modifications do not affect granule morphology but reduce starch peak viscosity. In starch from SBEII-overexpressing lines, the increased ratio of short to long amylopectin branches facilitates gelatinisation, which occurs at a reduced temperature (by up to 3°C) or lower urea concentration. In contrast, silencing of GBSS increases the gelatinisation temperature by 4°C, and starch requires a higher urea concentration for gelatinisation. In lines with a range of SBEII overexpression, the magnitude of the increase in SBEII activity, reduction in onset of gelatinisation temperature and increase in starch swollen pellet volume are highly correlated, consistent with reports that starch swelling is greatly dependent upon the amylopectin branching pattern. Amylose content in starch and thermal properties of tuber starch granules from potato tubers of a range of lines exhibiting silencing of GBSS or overexpressing SBEII, overview; Solanum tuberosum [Brummell 2015]
- suppression of SBE IIa with concominant reduction in SBE IIb; Hordeum vulgare [Regina 2010]
- A310D (the mutant shows strongly reduced activity compared to the wild type enzyme); Parageobacillus thermoglucosidasius [Liu 2017a]
- A310E (the mutant shows strongly reduced activity compared to the wild type enzyme); Parageobacillus thermoglucosidasius [Liu 2017a]
- A310G (the mutant shows strongly reduced activity compared to the wild type enzyme); Parageobacillus thermoglucosidasius [Liu 2017a]
- A310I (the mutant shows strongly reduced activity compared to the wild type enzyme); Parageobacillus thermoglucosidasius [Liu 2017a]
- A310N (the mutant shows strongly reduced activity compared to the wild type enzyme); Parageobacillus thermoglucosidasius [Liu 2017a]
- A310Q (the mutant shows strongly reduced activity compared to the wild type enzyme); Parageobacillus thermoglucosidasius [Liu 2017a]
- D15A (D15A-PvSBE2 enzyme shows 13.1% of the specific activity of the wild type enzyme. The large decrease in the specific activities of the mutant is predominatly attributed to the reduced Vmax value.); Phaseolus vulgaris [Hamada 2007]
- D15E (D15E-PvSBE2 enzyme shows 31.3% of the specific activity of the wild type enzyme. The large decrease in the specific activities of the mutant is predominatly attributed to the reduced Vmax value.); Phaseolus vulgaris [Hamada 2007]
- D270A (mutant with about 10% relative enzyme activity compared to wild-type enzyme); Oryza sativa [Vu 2008]
- D344A (mutant without enzyme activity); Oryza sativa [Vu 2008]

Enzyme: EC 2.4.1.18: 1,4-alpha-glucan branching enzyme.

References:
[Goldner 1989] Goldner, W.; Beevers, H. Starch synthase and starch branching enzyme from germinating castor bean endosperm (1989), Phytochemistry, 28, 1809-1812.
[Blennow 1991] Blennow, A.; Johansson, G. Isolation of a Q-enzyme with Mr 103000 from potato tubers (1991), Phytochemistry, 30, 437-444.
[Nakamura 1992] Nakamura, Y.; Takeichi, T.; Kawaguchi, K.; Yamanouchi, H. Purification of two forms of starch branching enzyme (Q-enzyme) from developing rice endosperm (1992), Physiol. Plant., 84, 329-335.
[Praznik 1992] Praznik, W.; Rammesmayer, G.; Spies, T. Characterization of the 1,4-alpha-D-glucan-branching 6-glycosyltransferase by in vitro synthesis of branched starch polysaccharides (1992), Carbohydr. Res., 227, 171-182.
[Chang 1983] Chang, C.W. Study of alpha-amylase and R-enzyme contaminants in Q-enzyme preparations from cotton leaves (1983), Microchem. J., 28, 363-373.
[Baba 1982] Baba, T.; Arai, Y.; Ono, T.; Munakata, A.; Yamaguchi, H.; Itoh, T. Role of the recessive amylose-extender allele in starch biosynthesis of maize. Part II. Branching enzyme from amylomaize endosperms (1982), Carbohydr. Res., 107, 215-230.
[Boyer 1978] Boyer, C.D.; Preiss, J. Multiple forms of 1,4-alpha-D-glucan, 1,4-alpha-D-glucan-6-glycosyl transferase from developing Zea mays L. kernels (1978), Carbohydr. Res., 61, 321-334.
[Smyth 1988] Smyth, D.A. Some properties of starch branching enzyme from indica rice endosperm (Oryzae sativa L.) (1988), Plant Sci., 57, 1-8.
[Matsumoto 1983] Matsumoto, A.; Kamata, T.; Matsuda, K. Biosynthesis of glycogen in Neurospora crassa. Purification and properties of the branching enzyme (1983), J. Biochem., 94, 451-458.
[Zimmermann 1983] Zimmermann, C.P.; Gold, A.M. Isolation and characterization of glycogen branching enzyme from rabbit liver (1983), Biochemistry, 22, 3387-3392.
[Caudwell 1980] Caudwell, F.B.; Cohen, P. Purification and subunit structure of glycogen-branching enzyme from rabbit skeletal muscle (1980), Eur. J. Biochem., 109, 391-394.
[Borovsky 1975b] Borovsky, D.; Smith, E.E.; Whelan, W.J. Purification and properties of potato 1,4-alpha-D-glucan:1,4-alpha-D-glucan 6-alpha-(1,4-alpha-glucano)-transferase. Evidence against a dual catalytic function in amylose-branching enzyme (1975), Eur. J. Biochem., 59, 615-625.
[Drummond 1972] Drummond, G.S.; Smith, E.E.; Whelan, W.J. Purification and properties of potato alpha-1,4-glucan. alpha-1,4-Glucan 6-glycosyltransferase (Q-enzyme) (1972), Eur. J. Biochem., 26, 168-176.
[Gibson 1971] Gibson, W.B.; Illingworth Brown, B.; Brown, D.H. Studies of glycogen branching enzyme. Preparation and properties of alpha-1,4-glucan- alpha-1,4-glucan 6-glycosyltransferase and its action on the characteristic polysaccharide of the liver of children with Type IV glycogen storage disease (1971), Biochemistry, 10, 4253-4262.
[Illingworth Brown 1966] Illingworth Brown, B.; Brown, D.H. alpha-1,4-Glucan:alpha-1,4-glucan 6-glycosyltransferase from mammalian muscle (1966), Methods Enzymol., 8, 395-403.
[Mizuno 2001] Mizuno, K.; Kobayashi, E.; Tachibana, M.; Kawasaki, T.; Fujimura, T.; Funane, K.; Kobayashi, M.; Baba, T. Characterization of an isoform of rice starch branching enzyme, RBE4, in developing seeds (2001), Plant Cell Physiol., 42, 349-357.
[Takata 2003] Takata, H.; Ohdan, K.; Takaha, T.; Kuriki, T.; Okada, S. Properties of branching enzyme from hyperthermophilic bacterium, Aquifex aeolicus, and its potential for production of highly-branched cyclic dextrin (2003), J. Appl. Glycosci., 50, 15-20.
[Nozaki 2001] Nozaki, K.; Hamada, S.; Nakamori, T.; Ito, H.; Sagisaka, S.; Yoshida, H.; Takeda, Y.; Honma, M.; Matsui, H. Major isoforms of starch branching enzymes in premature seeds of kidney bean (Phaseolus vulgaris L.) (2001), Biosci. Biotechnol. Biochem., 65, 1141-1148.
[Libessart 1998] Libessart, N.; Preiss, J. Arginine residue 384 at the catalytic center is important for branching enzyme II from maize endosperm (1998), Arch. Biochem. Biophys., 360, 135-141.
[Jobling 1999] Jobling, S.A.; Schwall, G.P.; Westcott, R.J.; Sidebottom, C.M.; Debet, M.; Gidley, M.J.; Jeffcoat, R.; Safford, R. A minor form of starch branching enzyme in potato (Solanum tuberosum L.) tubers has a major effect on starch structure: cloning and characterisation of multiple forms of SBE A (1999), Plant J., 18, 163-171.
[Morell 1997] Morell, M.K.; Blennow, A.; Kosar-Hashemi, B.; Samuel, M.S. Differential expression and properties of starch-branching enzyme isoforms in developing wheat endosperm (1997), Plant Physiol., 113, 201-208.
[Kuriki 1997] Kuriki, T.; Stewart, D.C.; Preiss, J. Construction of chimeric enzymes out of maize endosperm branching enzymes I and II: activity and properties (1997), J. Biol. Chem., 272, 28999-29004.
[Hilden 2000] Hilden, I.; Leggio, L.L.; Larsen, S.; Poulsen, P. Characterization and crystallization of an active N-terminally truncated form of the Escherichia coli glycogen branching enzyme (2000), Eur. J. Biochem., 267, 2150-2155.
[Hamada 2001] Hamada, S.; Nozaki, K.; Ito, H.; Yoshimoto, Y.; Yoshida, H.; Hiraga, S.; Onodera, S.; Honma, M.; Takeda, Y.; Matsui, H. Two starch-branching-enzyme isoforms occur in different fractions of developing seeds of kidney bean (2001), Biochem. J., 359, 23-34.
[Khoshnoodi 1996] Khoshnoodi, J.; Blennow, A.; Ek, B.; Rask, L.; Larsson, H. The multiple forms of starch-branching enzyme I in Solanum tuberosum (1996), Eur. J. Biochem., 242, 148-155.
[Nakayama 1994] Nakayama, S.; Nakamura, Y. Purification and some properties of starch branching enzyme (Q-enzyme) from tuberous root of sweet potato (1994), Physiol. Plant., 91, 763-769.
[Regina 2004] Regina, A.; Kosar-Hashemi, B.; Li, Z.; Rampling, L.; Cmiel, M.; Gianibelli, M.C.; Konik-Rose, C.; Larroque, O.; Rahman, S.; Morell, M.K. Multiple isoforms of starch branching enzyme-I in wheat: Lack of the major SBE-I isoform does not alter starch phenotype (2004), Funct. Plant Biol., 31, 591-601.
[Mizuno 1992] Mizuno, K.; Kamura, K.; Arai, Y.; Kawasaki, T.; Shimada, H.; Baba, T. Starch branching enzymes from immature rice seeds (1992), J. Biochem., 112, 643-651.
[Mutisya 2003] Mutisya, J.; Sathish, P.; Sun, C.; Andersson, L.; Ahlandsberg, S.; Baguma, Y.; Palmqvist, S.; Odhiambo, B.; Aman, P.; Jansson, C. Starch branching enzymes in sorghum (Sorghum bicolor) and barley (Hordeum vulgare): comparative analyses of enzyme structure and gene expression (2003), J. Plant Physiol., 160, 921-930.
[Jiang 2003] Jiang, H.; Dian, W.; Wu, P. Effect of high temperature on fine structure of amylopectin in rice endosperm by reducing the activity of the starch branching enzyme (2003), Phytochemistry, 63, 53-59.
[Yamanouchi 1992] Yamanouchi, H.; Nakamura, Y. Organ specificity of isoforms of starch branching enzyme (Q-enzyme) in rice (1992), Plant Cell Physiol., 33, 985 -991.
[Denyer 1993] Denyer, K.; Sidebottom, C.; Hylton, C.M.; Smith, A.M. Soluble isoforms of starch synthase and starch-branching enzyme also occur within starch granules in developing pea embryos (1993), Plant J., 4, 191-198.
[Gao 1997] Gao, M.; Fisher, D.K.; Kim, K.N.; Shannon, J.C.; Guiltinan, M.J. Independent genetic control of maize starch-branching enzymes IIa and IIb. Isolation and characterization of a 2a cDNA (1997), Plant Physiol., 114, 69-78.
[Sun 1998] Sun, C.; Sathish, P.; Ahlandsberg, S.; Deiber, A.; Jansson, C. The two genes encoding starch-branching enzymes IIa and IIb are differentially expressed in barley (1998), Plant Physiol., 118, 37-49.
[Yao 2004] Yao, Y.; Thompson, D.B.; Guiltinan, M.J. Maize starch-branching enzyme isoforms and amylopectin structure. In the absence of starch-branching enzyme IIb, the further absence of starch-branching enzyme Ia leads to increased branching (2004), Plant Physiol., 136, 3515-3523.
[Ito 2004] Ito, H.; Hamada, S.; Isono, N.; Yoshizaki, T.; Ueno, H.; Yoshimoto, Y.; Takeda, Y.; Matsui, H. Functional characteristics of C-terminal regions of starch-branching enzymes from developing seeds of kidney bean (Phaseolus vulgaris L.) (2004), Plant Sci., 166, 1149-1158.
[Kim 2005] Kim, W.S.; Kim, J.; Krishnan, H.B.; Nahm, B.H. Expression of Escherichia coli branching enzyme in caryopses of transgenic rice results in amylopectin with an increased degree of branching (2005), Planta, 220, 689-695.
[Regina 2005] Regina, A.; Kosar-Hashemi, B.; Li, Z.; Pedler, A.; Mukai, Y.; Yamamoto, M.; Gale, K.; Sharp, P.J.; Morell, M.K.; Rahman, S. Starch branching enzyme IIb in wheat is expressed at low levels in the endosperm compared to other cereals and encoded at a non-syntenic locus (2005), Planta, 222, 899-909.
[Baga 1999] Baga, M.; Repellin, A.; Demke, T.; et al. Wheat starch modification through biotechnology. (1999), Starch, 51, 111-116.
[Zhao 2004] Zhao, J.; Chen, H.; Davidson, T.; Kluz, T.; Zhang, Q.; Costa, M. Nickel-induced 1,4-alpha-glucan branching enzyme 1 up-regulation via the hypoxic signaling pathway (2004), Toxicol. Appl. Pharmacol., 196, 404-409.
[Hamada 2006] Hamada, T.; Kim, S.H.; Shimada, T. Starch-branching enzyme I gene (IbSBEI) from sweet potato (Ipomoea batatas); molecular cloning and expression analysis (2006), Biotechnol. Lett., 28, 1255-1261.
[Murakami 2006] Murakami, T.; Kanai, T.; Takata, H.; Kuriki, T.; Imanaka, T. A novel branching enzyme of the GH-57 family in the hyperthermophilic archaeon Thermococcus kodakaraensis KOD1 (2006), J. Bacteriol., 188, 5915-5924.
[Hamada 2007] Hamada, S.; Ito, H.; Ueno, H.; Takeda, Y.; Matsui, H. The N-terminal region of the starch-branching enzyme from Phaseolus vulgaris L. is essential for optimal catalysis and structural stability (2007), Phytochemistry, 68, 1367-1375.
[Dumez 2006] Dumez, S.; Wattebled, F.; Dauvillee, D.; Delvalle, D.; Planchot, V.; Ball, S.G.; DHulst, C. Mutants of Arabidopsis lacking starch branching enzyme II substitute plastidial starch synthesis by cytoplasmic maltose accumulation (2006), Plant Cell, 18, 2694-2709.
[Lee 2008a] Lee, C.K.; Le, Q.T.; Kim, Y.H.; Shim, J.H.; Lee, S.J.; Park, J.H.; Lee, K.P.; Song, S.H.; Auh, J.H.; Lee, S.J.; Park, K.H. Enzymatic synthesis and properties of highly branched rice starch amylose and amylopectin cluster (2008), J. Agric. Food Chem., 56, 126-131.
[Palomo 2009] Palomo, M.; Kralj, S.; van der Maarel, M.J.; Dijkhuizen, L. The unique branching patterns of Deinococcus glycogen branching enzymes are determined by their N-terminal domains (2009), Appl. Environ. Microbiol., 75, 1355-1362.
[Vu 2008] Vu, N.T.; Shimada, H.; Kakuta, Y.; Nakashima, T.; Ida, H.; Omori, T.; Nishi, A.; Satoh, H.; Kimura, M. Biochemical and crystallographic characterization of the starch branching enzyme I (BEI) from Oryza sativa L (2008), Biosci. Biotechnol. Biochem., 72, 2858-2866.
[Akasaka 2009] Akasaka, T.; Vu, N.T.; Chaen, K.; Nishi, A.; Satoh, H.; Ida, H.; Omori, T.; Kimura, M. The action of rice branching enzyme I (BEI) on starches (2009), Biosci. Biotechnol. Biochem., 73, 2516-2518.
[Regina 2010] Regina, A.; Kosar-Hashemi, B.; Ling, S.; Li, Z.; Rahman, S.; Morell, M. Control of starch branching in barley defined through differential RNAi suppression of starch branching enzyme IIa and IIb (2010), J. Exp. Bot., 61, 1469-1682.
[Ko 2008] Ko, Y.; Chang, J.; Lai, C.; Chen, M.; Chang, J. Identification of a starch-branching enzyme and coexisting starch biosynthetic enzymes from partially purified mung bean (Vigna radiata L.) fractions (2008), J. Food Biochem., 32, 122-141.
[Yoon 2008] Yoon, S.A.; Ryu, S.I.; Lee, S.B.; Moon, T.W. Purification and characterization of branching specificity of a novel extracellular amylolytic enzyme from marine hyperthermophilic Rhodothermus marinus (2008), J. Microbiol. Biotechnol., 18, 457-464.
[Xu 2008] Xu, Y.; Yang, M.; Sun, J.; Qian, J.; Zhang, D.; Sun, Y.; Ma, L.; Zhu, C. Glycogen branching enzyme: a novel deltamethrin resistance-associated gene from Culex pipiens pallens (2008), Parasitol. Res., 103, 449-458.
[Sawada 2009] Sawada, T.; Francisco, P.B.; Aihara, S.; Utsumi, Y.; Yoshida, M.; Oyama, Y.; Tsuzuki, M.; Satoh, H.; Nakamura, Y. Chlorella starch branching enzyme II (BEII) can complement the function of BEIIb in rice endosperm (2009), Plant Cell Physiol., 50, 1062-1074.
[Mutisya 2009] Mutisya, J.; Sun, C.; Jansson, C. Circadian oscillation of starch branching enzyme gene expression in the sorghum endosperm (2009), Plant Signal. Behav., 4, 871-872.
[Choi 2009b] Choi, S.S.; Danielewska-Nikiel, B.; Ohdan, K.; Kojima, I.; Takata, H.; Kuriki, T. Safety evaluation of highly-branched cyclic dextrin and a 1,4-alpha-glucan branching enzyme from Bacillus stearothermophilus (2009), Regul. Toxicol. Pharmacol., 55, 281-290.
[Liu 2012] Liu, F.; Romanova, N.; Lee, E.A.; Ahmed, R.; Evans, M.; Gilbert, E.P.; Morell, M.K.; Emes, M.J.; Tetlow, I.J. Glucan affinity of starch synthase IIa determines binding of starch synthase I and starch branching enzyme IIb to starch granules (2012), Biochem. J., 448, 373-387.
[Mukerjea 2010] Mukerjea, R.; Falconer, D.J.; Yoon, S.H.; Robyt, J.F. Large-scale isolation, fractionation, and purification of soluble starch-synthesizing enzymes: starch synthase and branching enzyme from potato tubers (2010), Carbohydr. Res., 345, 1555-1563.
[Pal 2010] Pal, K.; Kumar, S.; Sharma, S.; Garg, S.K.; Alam, M.S.; Xu, H.E.; Agrawal, P.; Swaminathan, K. Crystal structure of full-length Mycobacterium tuberculosis H37Rv glycogen branching enzyme: insights of N-terminal beta-sandwich in substrate specificity and enzymatic activity (2010), J. Biol. Chem., 285, 20897-20903.
[Nakamura 2012] Nakamura, Y.; Ono, M.; Utsumi, C.; Steup, M. Functional interaction between plastidial starch phosphorylase and starch branching enzymes from rice during the synthesis of branched maltodextrins (2012), Plant Cell Physiol., 53, 869-878.
[Jensen 2013] Jensen, S.; Larsen, F.; Bandsholm, O.; Blennow, A. Stabilization of semi-solid-state starch by branching enzyme-assisted chain-transfer catalysis at extreme substrate concentration (2013), Biochem. Eng. J., 72, 1-10.
[Brummell 2015] Brummell, D.A.; Watson, L.M.; Zhou, J.; McKenzie, M.J.; Hallett, I.C.; Simmons, L.; Carpenter, M.; Timmerman-Vaughan, G.M. Overexpression of STARCH BRANCHING ENZYME II increases short-chain branching of amylopectin and alters the physicochemical properties of starch from potato tuber (2015), BMC Biotechnol., 15, 28.
[Jo 2015] Jo, H.J.; Park, S.; Jeong, H.G.; Kim, J.W.; Park, J.T. Vibrio vulnificus glycogen branching enzyme preferentially transfers very short chains: N1 domain determines the chain length transferred (2015), FEBS Lett., 589, 1089-1094.
[Makhmoudova 2014] Makhmoudova, A.; Williams, D.; Brewer, D.; Massey, S.; Patterson, J.; Silva, A.; Vassall, K.A.; Liu, F.; Subedi, S.; Harauz, G.; Siu, K.W.; Tetlow, I.J.; Emes, M.J. Identification of multiple phosphorylation sites on maize endosperm starch branching enzyme IIb, a key enzyme in amylopectin biosynthesis (2014), J. Biol. Chem., 289, 9233-9246.
[Dkhar 2015] Dkhar, H.K.; Gopalsamy, A.; Loharch, S.; Kaur, A.; Bhutani, I.; Saminathan, K.; Bhagyaraj, E.; Chandra, V.; Swaminathan, K.; Agrawal, P.; Parkesh, R.; Gupta, P. Discovery of Mycobacterium tuberculosis alpha-1,4-glucan branching enzyme (GlgB) inhibitors by structure- and ligand-based virtual screening (2015), J. Biol. Chem., 290, 76-89.
[Nakamura 2014] Nakamura, Y.; Aihara, S.; Crofts, N.; Sawada, T.; Fujita, N. In vitro studies of enzymatic properties of starch synthases and interactions between starch synthase I and starch branching enzymes from rice (2014), Plant Sci., 224, 1-8.
[Zhao 2015] Zhao, Y.; Li, N.; Li, B.; Li, Z.; Xie, G.; Zhang, J. Reduced expression of starch branching enzyme IIa and IIb in maize endosperm by RNAi constructs greatly increases the amylose content in kernel with nearly normal morphology (2015), Planta, 241, 449-461.
[Li 2015] Li, C.; Wu, A.; Go, R.; Malouf, J.; Turner, M.; Malde, A.; Mark, A.; Gilbert, R. The characterization of modified starch branching enzymes: toward the control of starch chain-length distributions (2015), PLoS ONE, 10, e0125507.
[Brust 2014] Brust, H.; Lehmann, T.; DHulst, C.; Fettke, J. Analysis of the functional interaction of Arabidopsis starch synthase and branching enzyme isoforms reveals that the cooperative action of SSI and BEs results in glucans with polymodal chain length distribution similar to amylopectin (2014), PLoS ONE, 9, e102364.
[Wang 2015] Wang, X.; Ma, J.; Wang, C.; Zhang, L.; Wang, J.; Liu, Y.; Qi, P.; Wei, Y.; Zheng, Y.; Jiang, Q. Characterization of starch branching enzyme I (SBE I) gene in two Triticum monococcum accessions with different starch content (2015), Starch Staerke, 67, 663-672.
[Ban 2018] Ban, X.; Liu, Y.; Zhang, Y.; Gu, Z.; Li, C.; Cheng, L.; Hong, Y.; Dhoble, A.S.; Li, Z. Thermostabilization of a thermophilic 1,4-alpha-glucan branching enzyme through C-terminal truncation (2018), Int. J. Biol. Macromol., 107, 1510-1518 .
[Xin 2019] Xin, C.; Ban, X.; Gu, Z.; Li, C.; Cheng, L.; Hong, Y.; Li, Z. Non-classical secretion of 1,4-alpha-glucan branching enzymes without signal peptides in Escherichia coli (2019), Int. J. Biol. Macromol., 132, 759-765 .
[Liu 2017a] Liu, Y.; Li, C.; Gu, Z.; Xin, C.; Cheng, L.; Hong, Y.; Li, Z. Alanine 310 is important for the activity of 1,4-alpha-glucan branching enzyme from Geobacillus thermoglucosidans STB02 (2017), Int. J. Biol. Macromol., 97, 156-163 .
[Huynh 2019] Huynh, N.; Ou, Q.; Cox, P.; Lill, R.; King-Jones, K. Glycogen branching enzyme controls cellular iron homeostasis via iron regulatory protein 1 and mitoNEET (2019), Nat. Commun., 10, 5463 .